Resveratrol
Cricetulus griseus, Comparative Toxicogenomics Database, MeSH D000077185

Resveratrol analog affects the localization of protein:
- PRKCA (PMID 23285216)

Resveratrol analog results in decreased expression of protein:
- PRKCA (PMID 23285216)

Resveratrol analog results in increased activity of protein:
- PRKCA (PMID 23285216)

Resveratrol analog results in increased expression of protein:
- PRKCA (PMID 23285216)

Interactions in context:
- Resveratrol inhibits the reaction [Tetrachlorodibenzodioxin results in increased activity of AHR protein] (PMID 18835349)
- Resveratrol analog inhibits the reaction [Tetradecanoylphorbol Acetate affects the localization of PRKCA protein] (PMID 23285216)

Effects on cell and tissue processes:
- Resveratrol affects cellular response to UV-B, in CHO Cells (PMID 33562002)
- [Resveratrol affects cellular response to UV-B] which results in decreased nucleotide-excision repair, in CHO Cells (PMID 33562002)
- [[Resveratrol affects cellular response to UV-B] which results in decreased nucleotide-excision repair] which results in increased abundance of Pyrimidine Dimers, in CHO Cells (PMID 33562002)
- [Resveratrol affects cellular response to UV-B] which results in increased negative regulation of mitotic cell cycle, in CHO Cells (PMID 33562002)
- [Resveratrol affects cellular response to UV-B] which results in increased positive regulation of apoptotic process, in CHO Cells (PMID 33562002)
- Resveratrol affects chromatin organization, in Ovary, Cell Line (PMID 23814181)
- [Resveratrol affects chromatin organization] which affects DNA repair, in Ovary, Cell Line (PMID 23814181)
- Resveratrol inhibits the reaction [Hydrogen Peroxide results in increased DNA catabolic process], in CHO Cells (PMID 24075811)
- Resveratrol results in decreased DNA catabolic process, in CHO Cells (PMID 24075811)
- Resveratrol affects positive regulation of cell death, in CHO Cells (PMID 23285216)
- Resveratrol analog affects positive regulation of protein kinase C activity, in CHO Cells (PMID 23285216)
- Resveratrol analog affects positive regulation of protein kinase C signaling, in CHO Cells (PMID 23285216)
